Relations of Homo sapiens antipyrine in Recon X, through Pathway Commons
Pathway Commons derived these pairs by rule from the database's reactions. Any PMIDs belong to those reactions, and may not test the pair.

antipyrine is used to produce Demethylated antipyrine [PMID 8110777, 15579107]; methanol [PMID 8110777, 15579107].